Notochord distortion or malformations
Key event 1466, AOP-Wiki

Level of organisation: Organ
Upstream events: Weak collagen matrix
Downstream events: Reduced, Swimming performance

Part of:
- Inhibition of lysyl oxidase leading to enhanced chronic fish toxicity (AOP 242, as key event)